Pathway figure: Organization of the abm BGC (a) and proposed biosynthetic pathway (b) for neoabyssomicins/abyssomicins in S
Paper: Characterization and heterologous expression of the neoabyssomicin/abyssomicin biosynthetic gene cluster from Streptomyces koyangensis SCSIO 5802. Jiajia Tu, et al. Microb Cell Fact. 2018;17:28. PMC5819245, F2

Caption: Organization of the abm BGC (a) and proposed biosynthetic pathway (b) for neoabyssomicins/abyssomicins in S. koyangensis SCSIO 5802
